Organism: Homo sapiens

Complexes listed under this subunit:
- Dehydroepiandrosterone_bySTS: [this subunit] x2 [CellChatDB, CellPhoneDB, PDB; PDB:8u5m, PDB:5vr6, PDB:8u7e, PDB:5w5g]

Subunit: UBASH3B